MNXR168750: reaction in the MetaNetX namespace

Reaction: S-adenosyl-L-homocysteine + Co(II)-factor IV + 7 H(+) = Cobalt-factor III + S-adenosyl-L-methionine
Mass and charge balanced.
Compounds:
- S-adenosyl-L-homocysteine (MNXM1102167; chebi:57856), C14H20N6O5S, charge 0, SMILES NC1=NC=NC2=C1N=CN2[C@@H]1O[C@H](CSCC[C@H]([NH3+])C(=O)[O-])[C@@H](O)[C@H]1O
- Co(II)-factor IV (MNXM147068; chebi:85471), C44H42CoN4O16, charge -6, SMILES CC1OC(=O)C[C@@]2(C)[C@H](CCC(=O)[O-])C3=CC4=[N+]5C(=CC6=[N+]7C(=CC8=[N+]9C(=C(CC(=O)[O-])[C@@]8(C)CCC(=O)[O-])C12N3[Co-2]795)C(CCC(=O)[O-])=C6CC(=O)[O-])[C@@H](CCC(=O)[O-])[C@]4(C)CC(=O)[O-]
- H(+) (MNXM1; mnx:PROTON), H, charge 1, SMILES [H+]
- Cobalt-factor III (MNXM1104930; keggC:C17401), C43H46CoN4O16, charge 0, SMILES C/C1=C2/N=C(/C=C3\N4[Co]N5C(=C(CCC(=O)O)C(CC(=O)O)=C15)/C=C1\N=C(/C=C\4[C@@H](CCC(=O)O)[C@]3(C)CC(=O)O)C(CC(=O)O)=C1CCC(=O)O)[C@@H](CCC(=O)O)[C@]2(C)CC(=O)O
- S-adenosyl-L-methionine (MNXM1363767; chebi:59789), C15H23N6O5S, charge 1, SMILES C[S+](CC[C@H]([NH3+])C(=O)[O-])C[C@H]1O[C@@H](N2C=NC3=C2N=CN=C3N)[C@H](O)[C@@H]1O

The same reaction in each source database:
- Rhea 45852: Co(II)-factor III + S-adenosyl-L-methionine + H(+) = Co(II)-factor IV + S-adenosyl-L-homocysteine
